Itga1: innate immunity interactions
Curated in InnateDB. Organism: Mus musculus.

Complex of 3 interactors (physical association). pull down, PMID 17377534